OptFlux repository model iCyj826: Primary bile acid biosynthesis
Organism: an organism that the file does not name
1 reaction and 1 gene.
The model file names no subsystems; reactions are grouped by the subsystem or pathway that their identifiers have in BiGG, VMH, KEGG or MetaCyc, so a group may be only a fragment of its pathway.

reaction | equation | compartment | EC | gene rule | PMID
rxn02639: Propanoyl-CoA:acetyl-CoA C-acyltransferase | Propionyl-CoA + Choloyl-CoA <=> CoA + 3alpha,7alpha,12alpha-Trihydroxy-5beta-24-oxocholestanoyl-CoA | cytosol | 2.3.1.16 | Cyan7822_1326 | -